EC 3.1.1.41: cephalosporin-C deacetylase (BRENDA) (part 2 of 3)
Stability in Bacillus subtilis: immobilized enzyme, the specific activity after the 20th use is the same as the activity prior to the first use [Abbott 1976]; immobilized enzyme is very stable and exhibited only a slight decrease in activity upon repeated use [Takimoto 2004]
Storage in Bacillus subtilis: 25°C, 1 month, more than 80% of the activity is retained [Abbott 1975]; 25°C, pH 7, unbuffered solution, 3 weeks, little or no loss of activity [Abbott 1978]; 4°C, stable for 1 year [Takimoto 1999]; 5°C, pH 8.0, immobilized enzyme, 2 years, 4% loss of activity [Takimoto 2004]
Cloning in Bacillus subtilis: expression in Escherichia coli [Mitsushima 1995, Takimoto 1999, Tao 2015]; the most efficient expression plasmid is pCAH431, the expression and purification system has made the industrial production of the enzyme possible [Takimoto 1999]; expressed in Escherichia coli JM109 [Takimoto 2004]; gene Cah, subcloning in Escherichia coli strain JM109, expression in Escherichia coli strain BL21(DE3), the enzyme is secreted [Tian 2014]
Purification in Bacillus subtilis: partial [Abbott 1975]; strain SHS 0133, FERM BP-2755 [Takimoto 1994]; recombinant enzyme, the expression and purification system has made the industrial production of the enzyme possible [Takimoto 1999]; recombinant protein purified to 90% [Takimoto 2004]; recombinant enzyme 1.2fold from Escherichia coli strain BL21(DE3) by ammonium sulfate fractionation, gel filtration, dialysis, and ultrafiltration [Tian 2014]
Application in Bacillus subtilis: synthesis (production of deacetyl 7-aminocephalosporanic acid as precursor for the synthesis of cefcapene pivoxil hydrochloride (Flomox)) [Takimoto 2004]; synthesis (high-level production of cephalosporin C deacetylase by recombinant Escherichia coli. The CAH activity produced increases approximately 3 times after systematic optimization. Using glycerol feeding with pH control, an effective fermentation process for recombinant CAH production is established in a 7.0 L fermenter) [Ma 2016]
Names used in Bacillus subtilis: CAH [Takimoto 1999]; multifunctional CE-7 esterase [Vincent 2003]

Protein in Acremonium chrysogenum: studied in [Hinnem 1976, Nuesch 1976]; mutant No. 81 [Fujisawa 1975, Fujisawa 1973]; C10 [Velasco 2001]
Natural substrates and products in Acremonium chrysogenum: addition of glucose, maltose, and sucrose to the culture broth suppresses the enzyme production [Hinnem 1976]
Substrates and products in Acremonium chrysogenum: cephalosporin C + H2O -> deacetylcephalosporin C + acetate [Hinnem 1976, Fujisawa 1975, Nuesch 1976, Fujisawa 1973, Velasco 2001]; 4-nitrophenyl acetate + H2O -> 4-nitrophenol + acetate [Velasco 2001]
Inhibitors (-) in Acremonium chrysogenum: DFP [Hinnem 1976]; F- (weak) [Hinnem 1976]; Ca2+ [Fujisawa 1975]; F- (NaF) [Fujisawa 1975]; Hg2+ [Fujisawa 1975]; iodoacetamide [Fujisawa 1975]; DFP (0.1 mM, complete inhibition) [Nuesch 1976]; diisopropylfluorophosphate (complete inhibition at 10 mM) [Velasco 2001]; phenylmethylsulfonyl fluoride (complete inhibition at 10 mM) [Velasco 2001]
KM in Acremonium chrysogenum: 20 mM for cephalosporin C [Hinnem 1976]; 33.7 mM for cephalosporin C (pH 8, 37°C) [Velasco 2001]
Specific activity in Acremonium chrysogenum: 5 µmol/min/mg [Hinnem 1976]
Localisation in Acremonium chrysogenum: extracellular [Hinnem 1976, Velasco 2001]
Source tissue in Acremonium chrysogenum: culture medium [Hinnem 1976, Fujisawa 1975]
Post-translational modification in Acremonium chrysogenum: proteolytic modification (preprotein is cleaved to the mature enzyme) [Velasco 2001]
Molecular weight in Acremonium chrysogenum: 25000 Da (sucrose density gradient centrifugation) [Hinnem 1976, Nuesch 1976]; 31000 Da (SDS-PAGE, gel filtration) [Velasco 2001]; 38230 Da (preprotein, calculated from amino acid sequence) [Velasco 2001]
pH optimum in Acremonium chrysogenum: 7.6 (hydrolysis of cephalosporin C) [Hinnem 1976]; 7.5 [Fujisawa 1975]; 8 [Fujisawa 1975, Fujisawa 1973, Velasco 2001]
pH range in Acremonium chrysogenum: 6.5-8.3 (pH 6.5: about 25% of maximal activity, pH 8.3: about 70% of maximal activity) [Hinnem 1976]; 6.5-9 (pH 6.5: about 65% of maximal activity, pH 9.0: about 95% of maximal activity) [Fujisawa 1975]; 4-11 (significant activity within this range) [Velasco 2001]
Temperature optimum in Acremonium chrysogenum: 50 °C [Hinnem 1976, Fujisawa 1975]; 45 °C [Velasco 2001]
Temperature range in Acremonium chrysogenum: 20-55 °C (20°C: about 30% of maximal activity, 55°C: about 10% of maximal activity) [Hinnem 1976]; 5-65 °C (significant activity within this range) [Velasco 2001]
pI in Acremonium chrysogenum: 4 (isoelectric focusing, pH gradient 3-10) [Velasco 2001]
pH stability in Acremonium chrysogenum: 5 (relatively labile below) [Fujisawa 1973]
Thermal stability in Acremonium chrysogenum: 50 °C (irreversible inactivation above) [Hinnem 1976]; 70 °C (10 min, loss of activity) [Fujisawa 1975]
Purification in Acremonium chrysogenum: partial [Fujisawa 1975]; near homogeneity [Velasco 2001]
Names used in Acremonium chrysogenum: CAH [Hinnem 1976]; CPC-AH [Velasco 2001]

Protein in Rhodotorula glutinis: studied in [Sakai 1998, Sakai 1996]
Substrates and products in Rhodotorula glutinis: 7-aminocephalosporanic acid + H2O -> acetate + deacetyl-7-aminocephalosporanic acid [Sakai 1998]; benzyloxycarbonyl-7-aminocephalosporanic acid + H2O -> ? [Sakai 1998]; cephalosporin C + H2O -> deacetylcephalosporin C + acetate [Sakai 1998]; monochloroacetyl-7-aminocephalosporanic acid + H2O -> acetate + monochloroacetyl-deacetyl-7-aminocephalosporanic acid [Sakai 1998, Sakai 1996]; deacetyl-7-aminocephalosporanic acid + ethyl acetate -> 7-aminocephalosporanic acid + ethanol [Sakai 1996]; deacetyl-7-aminocephalosporanic acid + methyl acetate -> 7-aminocephalosporanic acid + methanol [Sakai 1996]
Inhibitors (-) in Rhodotorula glutinis: (p-amino-phenyl)methanesulfonyl fluoride (slight inhibition) [Sakai 1998]; 5,5'-dithiobis(2-nitrobenzoate) [Sakai 1998]; Cu2+ (CuCl2) [Sakai 1998]; eserine sulfate (slight inhibition) [Sakai 1998]; Hg2+ (HgCl2) [Sakai 1998]; PbCl2 [Sakai 1998]
KM in Rhodotorula glutinis: 1.11 mM for benzyloxycarbonyl-7-aminocephalosporanic acid [Sakai 1998]; 1.43 mM for 7-aminocephalosporanic acid [Sakai 1998]; 2.03 mM for monochloroacetyl-7-aminocephalosporanic acid [Sakai 1998]; 8.39 mM for cephalosporin C [Sakai 1998]
kcat in Rhodotorula glutinis: 534 s-1 for benzyloxycarbonyl-7-aminocephalosporanic acid [Sakai 1998]; 576 s-1 for 7-aminocephalosporanic acid [Sakai 1998]; 768 s-1 for monochloroacetyl-7-aminocephalosporanic acid [Sakai 1998]; 1370 s-1 for cephalosporin C [Sakai 1998]
Specific activity in Rhodotorula glutinis: 342 µmol/min/mg [Sakai 1998]
Localisation in Rhodotorula glutinis: cell wall (the majority of the enzyme is tightly bound to the cell wall) [Sakai 1998]
Post-translational modification in Rhodotorula glutinis: side-chain modification (N-linked sugar content is about 21% by weight) [Sakai 1998]
Subunits in Rhodotorula glutinis: dimer (2 * 82000, SDS-PAGE) [Sakai 1998]
Molecular weight in Rhodotorula glutinis: 82000 Da (2 * 82000, SDS-PAGE) [Sakai 1998]; 141000 Da (gel filtration) [Sakai 1998]
pH optimum in Rhodotorula glutinis: 5.5 [Sakai 1998]
pH range in Rhodotorula glutinis: 4.2-7 (pH 4.2: 30% of maximal activity, pH 7.0: about 35% of maximal activity) [Sakai 1998]
Temperature optimum in Rhodotorula glutinis: 35 °C [Sakai 1998]
Temperature range in Rhodotorula glutinis: 10-45 °C (10°C: about 40% of maximal activity, 45°C: about 30% of maximal activity) [Sakai 1998]
Thermal stability in Rhodotorula glutinis: 30 °C (15 min, 60% loss of activity) [Sakai 1998]
Application in Rhodotorula glutinis: synthesis (bioconversion to and from 7-aminocephalosporanic acid and deacetyl-7-aminocephalosporanic acid. Both are important intermediates in the industrial production of semisynthetic antibiotics) [Sakai 1996]

Protein in Rhodotorula toruloides: studied in [Politino 1997]; O42728 [Basch 2004]
Natural substrates and products in Rhodotorula toruloides: cephalosporin C + H2O -> deacetylcephalosporin C + acetate (last step in the cephalosporin C biosynthetic pathway) [Basch 2004]
Substrates and products in Rhodotorula toruloides: cephalosporin C + H2O -> deacetylcephalosporin C + acetate [Politino 1997]; deacetyl-7-aminocephalosporanic acid + ethylene glycol diacetate -> 7-aminocephalosporanic acid + ? [Politino 1997]; p-nitrophenyl acetate + H2O -> 4-nitrophenol + acetate [Politino 1997]; cephalosporin C + H2O -> deacetylcephalosporin C + acetate (reaction using the recombinant Acremonium chrysogenum strain scaled up to a 4.000 l fermentor) [Basch 2004]
Inhibitors (-) in Rhodotorula toruloides: 3,4-dichloroisocoumarin [Politino 1997]; dimethyl phosphite [Politino 1997]; PMSF [Politino 1997]
KM in Rhodotorula toruloides: 51.8 mM for cephalosporin C [Politino 1997]
Post-translational modification in Rhodotorula toruloides: side-chain modification (glycoprotein, sugar moieties may play a role in stabilizing the native structure of the enzyme) [Politino 1997]
Subunits in Rhodotorula toruloides: x * 80000, SDS-PAGE [Politino 1997]; x * 61315, calculation from amino acid sequence [Politino 1997]
Molecular weight in Rhodotorula toruloides: 61315 Da (x * 61315, calculation from amino acid sequence) [Politino 1997]; 80000 Da (x * 80000, SDS-PAGE) [Politino 1997]
pH range in Rhodotorula toruloides: 6 [Politino 1997]
Temperature optimum in Rhodotorula toruloides: 25 °C [Politino 1997]
Thermal stability in Rhodotorula toruloides: 25 °C (unstable above) [Politino 1997]
Stability in Rhodotorula toruloides: unstable after deglycosylation with endoglycosidase H [Politino 1997]
Cloning in Rhodotorula toruloides: expressed in Acremonium chrysogenum [Basch 2004]
Application in Rhodotorula toruloides: synthesis (synthesis of deacetylcephalosporin C directly in a fermentation process) [Basch 2004]
Names used in Rhodotorula toruloides: cephalosporin C esterase [Basch 2004]

Protein in Amycolatopsis lactamdurans: and strain LC411 [Cardoza 2000]
Substrates and products in Amycolatopsis lactamdurans: 4-nitrophenyl acetate + H2O -> 4-nitrophenol + acetate [Cardoza 2000]; 7-aminocephalosporanic acid + H2O -> acetate + deacetyl-7-aminocephalosporanic acid [Cardoza 2000]; cephalosporin C + H2O -> deacetylcephalosporin C + acetate [Cardoza 2000]; no substrate: cephamycin C [Cardoza 2000]
Inhibitors (-) in Amycolatopsis lactamdurans: AsO43- (40% inhibition at 1 mM) [Cardoza 2000]; diisopropylfluorophosphate (complete inhibition at 0.5 mM) [Cardoza 2000]; dimethylphosphite (slight inhibition) [Cardoza 2000]; EDTA (slight inhibition) [Cardoza 2000]; trimethylphosphite (slight inhibition) [Cardoza 2000]
KM in Amycolatopsis lactamdurans: 7 mM for cephalosporin C (pH 8, 37°C) [Cardoza 2000]; 8.3 mM for 7-aminocephalosporanic acid (pH 8, 37°C) [Cardoza 2000]
Specific activity in Amycolatopsis lactamdurans: 205 µmol/min/mg [Cardoza 2000]
Localisation in Amycolatopsis lactamdurans: extracellular [Cardoza 2000]
Source tissue in Amycolatopsis lactamdurans: mycelium [Cardoza 2000]
Molecular weight in Amycolatopsis lactamdurans: 72100 Da (gel filtration) [Cardoza 2000]
Thermal stability in Amycolatopsis lactamdurans: 45 °C (50% loss of activity after 1 h) [Cardoza 2000]
Purification in Amycolatopsis lactamdurans: homogeneity [Cardoza 2000]

Protein in Citrus sp.: studied in [Abraham 1975]
Substrates and products in Citrus sp.: 7-aminocephalosporanic acid + H2O -> acetate + deacetyl-7-aminocephalosporanic acid [Abraham 1975]; cephalosporin C + H2O -> deacetylcephalosporin C + acetate [Abraham 1975]; cephalothin + H2O -> acetate + deacetylcephalothin [Abraham 1975]; triacetin + H2O -> ? [Abraham 1975]
KM in Citrus sp.: 4.7 mM for cephalosporin C [Abraham 1975]; 8.6 mM for cephalotin [Abraham 1975]; 30-32 mM for Triacetin [Abraham 1975]
Source tissue in Citrus sp.: fruit (peel) [Abraham 1975]
pH optimum in Citrus sp.: 6-6.5 (hydrolysis of monoacetin) [Abraham 1975]
pH range in Citrus sp.: 5.5-7 (10% of maximal activity at pH 5.5 and at pH 7.0) [Abraham 1975]
pH stability in Citrus sp.: 4 (rapid inactivation at or below) [Abraham 1975]; 5-8.3 (25°C, stable) [Abraham 1975]
Thermal stability in Citrus sp.: 50 °C (30 min, 90% loss of activity) [Abraham 1975]
Stability in Citrus sp.: dialysis against water causes 50% loss of activity [Abraham 1975]

Protein in Bacillus pumilus: gene axe [Martinez-Martinez 2007]
Substrates and products in Bacillus pumilus: 7-aminocephalosporanic acid + H2O -> 7-amino-3-deacetylcephalosporanic acid + acetate (colorimetric assay method development using bromothymol blue, validation, overview) [Martinez-Martinez 2007]; cephalosporin C + H2O -> deacetylcephalosporin C + acetate (colorimetric assay method development using bromothymol blue, validation, overview) [Martinez-Martinez 2007]
KM in Bacillus pumilus: kinetics [Martinez-Martinez 2007]; 215 mM for cephalosporin C (pH 7.3, 25°C, recombinant enzyme) [Martinez-Martinez 2007]
pH optimum in Bacillus pumilus: 7 (enzymatic hydrolysis around pH 7.0 is the most effective method for preparing deacetyl derivatives of cephalosporin) [Martinez-Martinez 2007]
Temperature optimum in Bacillus pumilus: 25 °C (assay at) [Martinez-Martinez 2007]
Cloning in Bacillus pumilus: gene axe, expression of His-tagged enzyme in Escherichia coli [Martinez-Martinez 2007]
Purification in Bacillus pumilus: recombinant His-tagged enzyme from Escherichia coli by nickel affinity chromatography [Martinez-Martinez 2007]
Application in Bacillus pumilus: synthesis (enzyme reaction products deacetyl cephalosporins are a highly valuable starting material for producing semisynthetic beta-lactam antibiotics) [Martinez-Martinez 2007]
Names used in Bacillus pumilus: acetyl xylan esterase [Martinez-Martinez 2007]; AXE [Martinez-Martinez 2007]; cephalosporin C acetyl esterase [Martinez-Martinez 2007]; cephalosporin C deacetylase [Martinez-Martinez 2007]

Protein in Thermotoga maritima DSM 3109: axeA (Q9WXT2) [Singh 2016, Hedge 2012, Singh 2017]
Substrates and products in Thermotoga maritima DSM 3109: 1-naphthyl acetate + H2O -> 1-naphthol + acetate [Singh 2016, Singh 2017]; 2-(2-oxo-1,3-dihydroindol-3-yl) acetic acid + H2O -> ? [Singh 2016]; 4-methylumbelliferyl acetate + H2O -> 4-methylumbelliferol + acetate [Singh 2016, Singh 2017]; 7-aminocephalosporanic acid + H2O -> deacetyl 7-aminocephalosporanic acid + acetate [Singh 2016]; fluorescein dipropyloxymethyl ether + H2O -> ? [Singh 2016]; ((3-oxo-3H-spiro[isobenzofuran-1,9'-xanthene]-3',6'-diyl)bis(oxy))bis(methylene) bis(1-methylcyclopropane-1-carboxylate) + H2O -> ? [Hedge 2012]; ((3-oxo-3H-spiro[isobenzofuran-1,9'-xanthene]-3',6'-diyl)bis(oxy))bis(methylene) bis(2-methylacrylate) + H2O -> ? [Hedge 2012]; ((3-oxo-3H-spiro[isobenzofuran-1,9'-xanthene]-3',6'-diyl)bis(oxy))bis(methylene) dicyclobutanecarboxylate + H2O -> ? [Hedge 2012]; 4-nitrophenyl acetate + H2O -> 4-nitrophenol + acetate [Hedge 2012, Singh 2017]; 7-aminocephalosporanic acid + H2O -> acetate + deacetyl-7-aminocephalosporanic acid [Hedge 2012, Singh 2017]; D-glucose pentaacetate + H2O -> D-glucose + acetate [Singh 2017]

Protein in Staphylococcus sp.: studied in [Lee 2001]
Substrates and products in Staphylococcus sp.: 4-nitrophenyl caprylate + H2O -> 4-nitrophenol + caprylate [Lee 2001]; cephalosporin C + H2O -> deacetylcephalosporin C + acetate [Lee 2001]
Post-translational modification in Staphylococcus sp.: proteolytic modification (enzyme is produced as a preproenzyme and processed rapidly to the mature enzyme) [Lee 2001]
Molecular weight in Staphylococcus sp.: 44000 Da (SDS-PAGE) [Lee 2001]
pH optimum in Staphylococcus sp.: 8.5 [Lee 2001]
Temperature optimum in Staphylococcus sp.: 28 °C [Lee 2001]
Cloning in Staphylococcus sp.: N-terminally truncated form [Lee 2001]
Purification in Staphylococcus sp.: expressed in Escherichia coli [Lee 2001]

Protein in Escherichia coli: studied in [Verweij 1993]; gene aes [Wang 2012]
Natural substrates and products in Escherichia coli: cephalosporin C + H2O -> deacetylcephalosporin C + acetate [Wang 2012]
Substrates and products in Escherichia coli: alpha-ketoadipinyl-7-aminocephalosporanic acid + H2O -> 7-aminocephalosporanic acid + alpha-ketoadipate [Verweij 1993]
Variants in Escherichia coli: construction of beta-lactamase (AmpC) and cephalosporin acetyl esterase (Aes) single or double knockout mutant strains from Escherichia coli strains JM105 and JM109(DE3), the chromosomal genes ampC and aes are disrupted by the phage lambda red recombinase system, which involves three stepswith three helper plasmids pKD13, pKD46 and pCP20, single or double knockout of ampC and aes from Escherichia coli JM105 have minimal effects on formal growth of the recombinant cells. Recombinant expression of Pseudomonas sp. strain SE83 cephalosporin C acylase II (sCPCAcy), EC 3.5.1.93, from vector pMKC-sCPCacy restores the cephalosporin C decomposition activity to an even higher level compared to wild-type, overview. CPC acylase II catalyzes a one-step enzymatic conversion of cephalosporin C into 7-aminocephalosporanic acid [Wang 2012]
pH optimum in Escherichia coli: 8.3 [Verweij 1993]
Temperature optimum in Escherichia coli: 30 °C [Verweij 1993]
Application in Escherichia coli: synthesis (production of 7-aminocephalosporanic acid, which is an intermediate for semi-synthetic penicillins and cephalosporins) [Verweij 1993]
Names used in Escherichia coli: Aes [Wang 2012]

Protein in Thermotoga maritima ATCC 43589: axeA (Q9WXT2) [Singh 2016, Singh 2017]
Substrates and products in Thermotoga maritima ATCC 43589: 1-naphthyl acetate + H2O -> 1-naphthol + acetate [Singh 2016, Singh 2017]; 2-(2-oxo-1,3-dihydroindol-3-yl) acetic acid + H2O -> ? [Singh 2016]; 4-methylumbelliferyl acetate + H2O -> 4-methylumbelliferol + acetate [Singh 2016, Singh 2017]; 7-aminocephalosporanic acid + H2O -> deacetyl 7-aminocephalosporanic acid + acetate [Singh 2016]; fluorescein dipropyloxymethyl ether + H2O -> ? [Singh 2016]; 4-nitrophenyl acetate + H2O -> 4-nitrophenol + acetate [Singh 2017]; 7-aminocephalosporanic acid + H2O -> acetate + deacetyl-7-aminocephalosporanic acid [Singh 2017]; D-glucose pentaacetate + H2O -> D-glucose + acetate [Singh 2017]

Protein in Bacillus subtilis WRRL-B-558: studied in [Abbott 1978]
Substrates and products in Bacillus subtilis WRRL-B-558: 7-aminocephalosporanic acid + H2O -> acetate + deacetyl-7-aminocephalosporanic acid [Abbott 1978]; alpha-naphthyl acetate + H2O -> 1-naphthol + acetate [Abbott 1978]; cephalothin + H2O -> acetate + deacetylcephalothin [Abbott 1978]; glucose pentaacetate + H2O -> ? [Abbott 1978]; triacetin + H2O -> ? [Abbott 1978]

Protein in Bacillus subtilis ATCC 6633: strain ATCC6633 [Takimoto 1994]
Substrates and products in Bacillus subtilis ATCC 6633: 7-aminocephalosporanic acid + H2O -> acetate + deacetyl-7-aminocephalosporanic acid [Takimoto 1994]; cephaloglycin + H2O -> acetate + (6R,7R)-7-{[(2R)-2-amino-2-phenylacetyl]amino}-3-(hydroxymethyl)-8-oxo-5-thia-1-azabicyclo[4.2.0]oct-2-ene-2-carboxylic acid [Takimoto 1994]; cephalothin + H2O -> acetate + deacetylcephalothin [Takimoto 1994]; cephapirin + H2O -> acetate + deacetylcephapirin [Takimoto 1994]; p-nitrophenyl acetate + H2O -> 4-nitrophenol + acetate [Takimoto 1994]

Protein in Bacillus subtilis SHS 0133: studied in [Takimoto 1994, Mitsushima 1995, Takimoto 1999]
Substrates and products in Bacillus subtilis SHS 0133: 7-aminocephalosporanic acid + H2O -> acetate + deacetyl-7-aminocephalosporanic acid [Takimoto 1994, Takimoto 1999]; cephaloglycin + H2O -> acetate + (6R,7R)-7-{[(2R)-2-amino-2-phenylacetyl]amino}-3-(hydroxymethyl)-8-oxo-5-thia-1-azabicyclo[4.2.0]oct-2-ene-2-carboxylic acid [Takimoto 1994, Takimoto 1999]; cephalothin + H2O -> acetate + deacetylcephalothin [Takimoto 1994, Takimoto 1999]; cephapirin + H2O -> acetate + deacetylcephapirin [Takimoto 1994, Takimoto 1999]; p-nitrophenyl acetate + H2O -> 4-nitrophenol + acetate [Takimoto 1994, Takimoto 1999]

Protein in Bacillus subtilis CICC 20034: cah (M1JUH6) (gene Cah) [Tian 2014]
Natural substrates and products in Bacillus subtilis CICC 20034: the enzyme has a double specificity on both the acetylated oligosaccharide, cf. EC 3.1.1.72, and cephalosporin C and 7-aminocephalosporanic acid [Tian 2014]
Substrates and products in Bacillus subtilis CICC 20034: 2-naphthyl acetate + H2O -> 2-naphthol + acetate [Tian 2014]; 4-nitrophenyl acetate + H2O -> 4-nitrophenol + acetate [Tian 2014]; 4-nitrophenyl butyrate + H2O -> 4-nitrophenol + butyrate [Tian 2014]; the enzyme hydrolyzes the ester linkages of the acetyl groups in both the xylose moieties of the acetylated xylan fragments [Tian 2014]

Protein in Fusarium oxysporum: studied in [Singh 1980]
Substrates and products in Fusarium oxysporum: benzylcephalosporin + H2O -> acetate + deacetylbenzylcephalosporin (i.e. 7-(phenylacetamido)-cephalosporanic acid) [Singh 1980]; cephalothin + H2O -> acetate + deacetylcephalothin (i.e. 7-(thiophene-2-acetamido)-cephalosporanic acid) [Singh 1980]; phenoxymethylcephalosporin + H2O -> acetate + deacetylphenoxycephalosporin (i.e. 7-(phenoxyacetamido)-cephalosporanic acid) [Singh 1980]
pH optimum in Fusarium oxysporum: 7.5-8 (hydrolysis of cephalothin) [Singh 1980]

Protein in Rhodotorula glutinis 38B1: studied in [Sakai 1998]
Substrates and products in Rhodotorula glutinis 38B1: 7-aminocephalosporanic acid + H2O -> acetate + deacetyl-7-aminocephalosporanic acid [Sakai 1998]; benzyloxycarbonyl-7-aminocephalosporanic acid + H2O -> ? [Sakai 1998]; cephalosporin C + H2O -> deacetylcephalosporin C + acetate [Sakai 1998]; monochloroacetyl-7-aminocephalosporanic acid + H2O -> acetate + monochloroacetyl-deacetyl-7-aminocephalosporanic acid [Sakai 1998]

Protein in Amycolatopsis lactamdurans MA4213: and strain LC411 [Cardoza 2000]
Substrates and products in Amycolatopsis lactamdurans MA4213: 4-nitrophenyl acetate + H2O -> 4-nitrophenol + acetate [Cardoza 2000]; 7-aminocephalosporanic acid + H2O -> acetate + deacetyl-7-aminocephalosporanic acid [Cardoza 2000]; cephalosporin C + H2O -> deacetylcephalosporin C + acetate [Cardoza 2000]; no substrate: cephamycin C [Cardoza 2000]

Protein in Pseudomonas sp.: GK-16 [Verweij 1993]
Substrates and products in Pseudomonas sp.: glutaryl-7-aminocephalosporanic acid + H2O -> 7-aminocephalosporanic acid + glutamate [Verweij 1993]
pH optimum in Pseudomonas sp.: 7.5 (-8.5) [Verweij 1993]
Temperature optimum in Pseudomonas sp.: 30 °C [Verweij 1993]
Application in Pseudomonas sp.: synthesis (production of 7-aminocephalosporanic acid, which is an intermediate for semisynthetic penicillins and cephalosporins) [Verweij 1993]

Protein in Fusarium oxysporum AY F-298: studied in [Singh 1980]
Substrates and products in Fusarium oxysporum AY F-298: benzylcephalosporin + H2O -> acetate + deacetylbenzylcephalosporin (i.e. 7-(phenylacetamido)-cephalosporanic acid) [Singh 1980]; cephalothin + H2O -> acetate + deacetylcephalothin (i.e. 7-(thiophene-2-acetamido)-cephalosporanic acid) [Singh 1980]; phenoxymethylcephalosporin + H2O -> acetate + deacetylphenoxycephalosporin (i.e. 7-(phenoxyacetamido)-cephalosporanic acid) [Singh 1980]

Protein in Acremonium chrysogenum C10 / ATCC 48272: C10 [Velasco 2001]
Substrates and products in Acremonium chrysogenum C10 / ATCC 48272: 4-nitrophenyl acetate + H2O -> 4-nitrophenol + acetate [Velasco 2001]; cephalosporin C + H2O -> deacetylcephalosporin C + acetate [Velasco 2001]

Protein in Bacillus subtilis SHS0133: recombinant enzyme from Escherichia coli immobilized on an anion exchange resin [Takimoto 2004]
Natural substrates and products in Bacillus subtilis SHS0133: cephalosporin C + H2O -> deacetylcephalosporin C + acetate [Takimoto 2004]
Substrates and products in Bacillus subtilis SHS0133: 7-aminocephalosporanic acid + H2O -> deacetyl 7-aminocephalosporanic acid + acetate (product: reaction product is not less than 97.5% pure, only a negligible amount of deacetyl 7-aminocephalospornolactone detected) [Takimoto 2004]

Protein in Bacillus pumilus CECT 5072: gene axe [Martinez-Martinez 2007]
Substrates and products in Bacillus pumilus CECT 5072: 7-aminocephalosporanic acid + H2O -> 7-amino-3-deacetylcephalosporanic acid + acetate (colorimetric assay method development using bromothymol blue, validation, overview) [Martinez-Martinez 2007]; cephalosporin C + H2O -> deacetylcephalosporin C + acetate (colorimetric assay method development using bromothymol blue, validation, overview) [Martinez-Martinez 2007]

Protein in Pseudomonas sp. GK-16: GK-16 [Verweij 1993]
Substrates and products in Pseudomonas sp. GK-16: glutaryl-7-aminocephalosporanic acid + H2O -> 7-aminocephalosporanic acid + glutamate [Verweij 1993]

Protein in Escherichia coli JM105: gene aes [Wang 2012]
Natural substrates and products in Escherichia coli JM105: cephalosporin C + H2O -> deacetylcephalosporin C + acetate [Wang 2012]

Protein in Pseudomonas sp. SE83: studied in [Ma 2015]
Application in Pseudomonas sp. SE83: synthesis (one-pot bi-enzyme catalyzed procedure for industrial conversion of cephalosporin C to deacetyl-7-aminocephalosporanic acid. Use of immobilized cephalosporin C acylase and immobilized cephalosporin C deacetylase give a yield of 78.39% deacetyl-7-aminocephalosporanic acid achieved in 30 min in a single reactor under the optimized conditions. The half-time of immobilized cephalosporin C deacetylase is approximately 18 h) [Ma 2015]

References:
[Singh 1980] Singh, K.; Sun, S.; Rakhit, S. Cephalosporin acetylesterase activity of Fusaria (1980), Eur. J. Appl. Microbiol. Biotechnol., 9, 15-18.
[Abbott 1976] Abbott, B.J.; Cerimele, B.; Fukuda, D.S. Immobilization of a cephalosporin acetylesterase by containment within an ultrafiltration device (1976), Biotechnol. Bioeng., 18, 1033-1042.
[Hinnem 1976] Hinnem, A.; Nuesch, J. Enzymatic hydrolysis of cephalosporin C by an extracellular acetylhydrolase of Cephalosporium acremonium (1976), Antimicrob. Agents Chemother., 9, 824-830.
[Abbott 1975] Abbott, B.J.; Fukuda, D.S. Physical properties and kinetic behavior of a cephalosporin acetylesterase produced by Bacillus subtilis (1975), Appl. Microbiol., 30, 413-419.
[Abbott 1978] Abbott, B.J.; Fukuda, D.S. Cephalosporin acetylesterase (Bacillus subtilis) (1978), Methods Enzymol., 43, 731-734.
[Abraham 1975] Abraham, E.P.; Fawcett, P. Cephalosporin acetylesterase (citrus) (1975), Methods Enzymol., 43, 728-731.
[Fujisawa 1975] Fujisawa, Y.; Shirafuji, H.; Kanzaki, T. Deacetylcephalosporin C formation by cephalosporin C acetylhydrolase induced in a Cephalosporium acremonium (1975), Agric. Biol. Chem., 39, 1303-1309.
[Nuesch 1976] Nuesch, J.; Hinnen, A.; Liersch, M.; Treichler, H.J. A biochemical and genetical approach to the biosynthesis of cephalosporin C (1976), Proc. Int. Symp. Genet. Ind. Microorg. (McDonald, K. D. , ed. ), , 451-472.
[Fujisawa 1973] Fujisawa, Y.; Shirafuji, H.; Kida, M.; Nara, K. New findings on cephalosporin C biosynthesis (1973), Nature New Biol., 246, 154-155.
[Sakai 1998] Sakai, Y.; Abe, T.; Aoki, M.; Ohabayashi, Y.; Yamamoto, K.; Tani, Y.; Kato, N. Purification and properties of cephalosporin-C deacetylase from the yeast, Rhodotorula glutinis 38B1, useful for bioconversion of 7-aminocephalosporanic acid derivatives (1998), J. Ferment. Bioeng., 85, 53-57.
[Takimoto 1994] Takimoto, A.; Mitsushima, K.; Yagi, S.; Sonoyama, T. Purification, characterization and partial amino acid sequences of a novel cephalosporin-C deacetylase from Bacillus subtilis (1994), J. Ferment. Bioeng., 77, 17-22.
[Mitsushima 1995] Mitsushima, K.; Takimoto, A.; Sonoyama, T.; Yagi, S. Gene cloning, nucleotide sequence, and expression of a cephalosporin-C deacetylase from Bacillus subtilis (1995), Appl. Environ. Microbiol., 61, 2224-2229.
[Politino 1997] Politino, M.; Tonzi, S.M.; Burnett, W.V.; Romancik, G.; Usher, J.J. Purification and characterization of a cephalosporin esterase from Phodosporidium toruloides (1997), Appl. Environ. Microbiol., 63, 4807-4811.
[Sakai 1996] Sakai, Y.; Abe, T.; Ohbayashi, Y.; Isaka, K.; Yamamoto, K.; Tani, Y.; Kato, N. Bioconversion of 7-aminocephalosporanic acid by intact Rhodotorula glutinis cells (1996), Appl. Environ. Microbiol., 62, 2669-2672.
[Takimoto 1999] Takimoto, A.; Yagi, S.; Mitsushima, K. High-level expression, purification, and some properties of a recombinant cephalosporin-C deacetylase (1999), J. Biosci. Bioeng., 87, 456-462.
[Cardoza 2000] Cardoza, R.E.; Velasco, J.; Martin, J.F.; Liras, P. A cephalosporin C acetylhydrolase is present in the cultures of Nocardia lactamdurans (2000), Appl. Microbiol. Biotechnol., 54, 406-412.
[Velasco 2001] Velasco, J.; Gutierrez, S.; Casqueiro, J.; Fierro, F.; Campoy, S.; Martin, J.F. Cloning and characterization of the gene cahB encoding a cephalosporin C acetylhydrolase from Acremonium chrysogenum (2001), Appl. Microbiol. Biotechnol., 57, 350-356.
[Lee 2001] Lee, H.W.; Ko, J.Y.; Kim, W.J.; Byun, S.M. Isolation, analysis, and expression of lipase with cephalosporin-C deacetylation activity from Staphylococcus sp (2001), J. Biochem. Mol. Biol., 34, 274-277.
[Vincent 2003] Vincent, F.; Charnock, S.J.; Verschueren, K.H.; Turkenburg, J.P.; Scott, D.J.; Offen, W.A.; Roberts, S.; Pell, G.; Gilbert, H.J.; Davies, G.J.; Brannigan, J.A. Multifunctional xylooligosaccharide/cephalosporin C deacetylase revealed by the hexameric structure of the Bacillus subtilis enzyme at 1.9A resolution (2003), J. Mol. Biol., 330, 593-606.
[Verweij 1993] Verweij, J.; Vroom, E.D. Industrial transformation of penicillins and cephalosporins (1993), Rec. Trav. Chim. Pays-Bas, 112, 66-81.
[Takimoto 2004] Takimoto, A.; Takakura, T.; Tani, H.; Yagi, S.; Mitsushima, K. Batch production of deacetyl 7-aminocephalosporanic acid by immobilized cephalosporin-C deacetylase (2004), Appl. Microbiol. Biotechnol., 65, 263-267.
[Basch 2004] Basch, J.; Franceschini, T.; Tonzi, S.; Chiang, S.J. Expression of a cephalosporin C esterase gene in Acremonium chrysogenum for the direct production of deacetylcephalosporin C (2004), J. Ind. Microbiol. Biotechnol., 31, 531-539.
[Martinez-Martinez 2007] Martinez-Martinez, I.; Montoro-Garcia, S.; Lozada-Ramirez, J.D.; Sanchez-Ferrer, A.; Garcia-Carmona, F. A colorimetric assay for the determination of acetyl xylan esterase or cephalosporin C acetyl esterase activities using 7-amino cephalosporanic acid, cephalosporin C, or acetylated xylan as substrate (2007), Anal. Biochem., 369, 210-217.
[Tian 2014] Tian, Q.; Song, P.; Jiang, L.; Li, S.; Huang, H. A novel cephalosporin deacetylating acetyl xylan esterase from Bacillus subtilis with high activity toward cephalosporin C and 7-aminocephalosporanic acid (2014), Appl. Microbiol. Biotechnol., 98, 2081-2089.
[Wang 2012] Wang, Y.; Yu, H.; Zhang, J.; Luo, H.; Shen, Z. Double knockout of beta-lactamase and cephalosporin acetyl esterase genes from Escherichia coli reduces cephalosporin C decomposition (2012), J. Biosci. Bioeng., 113, 737-741.
[Singh 2016] Singh, M.; Manoj, N. Crystal structure of Thermotoga maritima acetyl esterase complex with a substrate analog Insights into the distinctive substrate specificity in the CE7 carbohydrate esterase family (2016), Biochem. Biophys. Res. Commun., 476, 63-68 .
[Hedge 2012] Hedge, M.; Gehring, A.; Adkins, C.; Weston, L.; Lavis, L.; Johnson, R. The structural basis for the narrow substrate specificity of an acetyl esterase from Thermotoga maritima (2012), Biochim. Biophys. Acta, 1824, 1024-1030 .
[Singh 2017] Singh, M.; Manoj, N. Structural role of a conserved active site cis proline in the Thermotoga maritima acetyl esterase from the carbohydrate esterase family 7 (2017), Proteins, 85, 694-708 .
[Ma 2016] Ma, X.; Zhu, Y.; Sun, M.; Yang, S.; Su, E.; Wei, D. High-level expression of Cephalosporin C deacetylase from Bacillus subtilis SIL3 in Escherichia coli by a multilevel collaborative strategy (2016), Biochem. Eng. J., 114, 183-190 .
[Ma 2015] Ma, X.; Deng, S.; Su, E.; Wei, D. One-pot enzymatic production of deacetyl-7-aminocephalosporanic acid from cephalosporin C via immobilized cephalosporin C acylase and deacetylase (2015), Biochem. Eng. J., 95, 1-8 .
[Tao 2015] Tao, W.; Xu, Q.; Huang, H.; Li, S. Efficient production of peracetic acid in aqueous solution with cephalosporin-deacetylating acetyl xylan esterase from Bacillus subtilis (2015), Process Biochem., 50, 2121-2127 .